SLC39A14: innate immunity interactions
Curated in InnateDB. Organism: Homo sapiens.

ADRB2 physically associates with SLC39A14 (physical association). coimmunoprecipitation, epithelial cell, embryonic kidney cell line, PMID 23798571